OptFlux repository model iAL1006: Glycerophospholipid metabolism
Organism: an organism that the file does not name
26 reactions and 27 genes.

1. primary-amine oxidase, EC 1.4.3.21
   H2O_H2O + O2_O2 + trimethylenediamine_C3H10N2 → NH3_H3N + H2O2_H2O2 + 3-aminopropanal_C3H7NO  (cytosol)
   Genes: Pc21g04560

2. 1-phosphatidyl-D-myo-inositol inositolphosphohydrolase, EC 3.1.4.3, 4.6.1.13
   H2O_H2O + 1-phosphatidyl-1D-myo-inositols_C11H17O13PR2 → 1D-myo-inositol 1-phosphate_C6H13O9P + diglycerides_C5H6O5R2  (cytosol)
   Genes: (((Pc14g00170 or Pc13g04700) or Pc15g01880) or Pc12g15500) or Pc22g05150

3. CDP-diacylglycerol:L-serine 3-phosphatidyltransferase, EC 2.7.8.8
   CDP-diacylglycerols_C14H19N3O15P2R2 + L-serine_C3H7NO3 ⇌ CMP_C9H14N3O8P + phosphatidylserine_C8H12NO10PR2  (cytosol)
   Genes: Pc22g03810

4. phosphatidyl-L-serine carboxy-lyase, EC 4.1.1.65
   phosphatidylserine_C8H12NO10PR2 → phosphatidylethanolamines_C7H12NO8PR2 + CO2_CO2  (cytosol)
   Genes: (Pc16g14710 or Pc13g15440) or Pc21g13070

5. phosphatidylethanolamine 2-acylhydrolase, EC 3.1.1.4
   H2O_H2O + phosphatidylethanolamines_C7H12NO8PR2 → free fatty acids + L-lysophosphatidylethanolamine  (cytosol)
   Genes: Pc20g14260

6. 1-acyl-sn-glycero-3-phosphoethanolamine aldehydohydrolase, EC 3.1.1.5
   H2O_H2O + L-lysophosphatidylethanolamine → free fatty acids + glycerophosphatidylethanolamine_C5H14NO6P  (cytosol)
   Genes: Pc22g23000

7. sn-glycero-3-phosphoethanolamine glycerophosphohydrolase, EC 3.1.4.2, 3.1.4.46
   H2O_H2O + glycerophosphatidylethanolamine_C5H14NO6P → glycerol monophosphate_C3H9O6P + ethanolamine_C2H7NO  (cytosol)
   Genes: Pc22g25010

8. ethanolamine oxidase, EC 1.4.3.21
   H2O_H2O + O2_O2 + ethanolamine_C2H7NO → NH3_H3N + H2O2_H2O2 + glycolaldehyde_C2H4O2  (cytosol)
   Genes: Pc21g04560

9. sn-glycerol-3-phosphate:(acceptor) 2-oxidoreductase, EC 1.1.5.3
   glycerol monophosphate_C3H9O6P [cytosol] + FAD_C27H33N9O15P2 [mitochondria] → FADH2_C27H35N9O15P2 [mitochondria] + glycerone phosphate_C3H7O6P [cytosol]
   Genes: Pc16g01790

10. sn-glycerol-3-phosphate:NAD+ 2-oxidoreductase, EC 1.1.1.8
   NADH_C21H29N7O14P2 + glycerone phosphate_C3H7O6P → glycerol monophosphate_C3H9O6P + NAD(+)_C21H27N7O14P2  (cytosol)
   Genes: Pc20g06370 or Pc22g22110

11. glycerol-3-phosphate acyltransferase, EC 2.3.1.15
   glycerol monophosphate_C3H9O6P + acyl-[acp]_COSR2 → acyl-carrier protein_HSR + monoacylglycerol phosphates_C4H8O7PR  (cytosol)
   Genes: Pc22g05820

12. 1-acylglycerol-3-phosphate O-acyltransferase, EC 2.3.1.51
   monoacylglycerol phosphates_C4H8O7PR + acyl-[acp]_COSR2 → acyl-carrier protein_HSR + phosphatidate_C5H7O8PR2  (cytosol)
   Genes: Pc20g09020 or Pc13g04040

13. CTP:phosphatidate cytidyltransferase, EC 2.7.7.41
   CDP-diacylglycerols_C14H19N3O15P2R2 + diphosphate_H4O7P2 ⇌ CTP_C9H16N3O14P3 + phosphatidate_C5H7O8PR2  (cytosol)
   Genes: Pc22g11670 or Pc18g03500

14. CDP-diacylglycerol:sn-glycerol-3-phosphate 3-phosphatidyltransferase, EC 2.7.8.5
   CDP-diacylglycerols_C14H19N3O15P2R2 + glycerol monophosphate_C3H9O6P → CMP_C9H14N3O8P + phosphatidylglycerophosphate_C8H14O13P2R2  (cytosol)
   Genes: Pc21g17630

15. phosphatidylglycerophosphate phosphohydrolase, EC 3.1.3.27
   H2O_H2O + phosphatidylglycerophosphate_C8H14O13P2R2 → phosphatidylglycerol_C8H13O10PR2 + phosphate_H3O4P  (cytosol)

16. CDP-diacylglycerol:phosphatidylglycerol 3-phosphatidyltransferase, EC 2.7.8.-
   CDP-diacylglycerols_C14H19N3O15P2R2 + phosphatidylglycerol_C8H13O10PR2 → CMP_C9H14N3O8P + cardiolipin_C13H18O17P2R4  (cytosol)
   Genes: Pc21g17630

17. phosphatidylglycerol cholinephosphohydrolase, EC 3.1.4.3
   H2O_H2O + phosphatidylglycerol_C8H13O10PR2 → glycerol monophosphate_C3H9O6P + diglycerides_C5H6O5R2  (cytosol)
   Genes: ((Pc14g00170 or Pc13g04700) or Pc15g01880) or Pc12g15500

18. glycerol-3-phosphate acyltransferase, EC 2.3.1.15
   glycerone phosphate_C3H7O6P + acyl-[acp]_COSR2 → acyl-carrier protein_HSR + 1-acylglycerone 3-phosphates_C4H6O7PR  (cytosol)
   Genes: Pc22g05820

19. 1-acylglycerone phosphate reductase, EC 1.1.1.101
   NADPH_C21H30N7O17P3 + 1-acylglycerone 3-phosphates_C4H6O7PR → NADP(+)_C21H28N7O17P3 + monoacylglycerol phosphates_C4H8O7PR  (cytosol)
   Genes: Pc06g00270

20. S-adenosyl-L-methionine:phosphatidylethanolamine N-methyltransferase, EC 2.1.1.17
   S-adenosyl-L-methionine_C15H22N6O5S + phosphatidylethanolamines_C7H12NO8PR2 → S-adenosyl-L-homocysteine_C14H20N6O5S + phosphatidyl-N-methylethanolamines_C8H14NO8PR2  (cytosol)
   Genes: Pc21g02080

21. S-adenosyl-L-methionine:phosphatidyl-N-methylethanolamine N-methyltransferase, EC 2.1.1.71
   phosphatidyl-N-methylethanolamines_C8H14NO8PR2 + S-adenosyl-L-methionine_C15H22N6O5S → phosphatidyl-N-dimethylethanolamine_C9H16NO8PR2 + S-adenosyl-L-homocysteine_C14H20N6O5S  (cytosol)
   Genes: Pc16g02100

22. S-adenosyl-L-methionine:phosphatidyl-N-dimethylethanolamine N-methyltransferase, EC 2.1.1.71
   phosphatidyl-N-dimethylethanolamine_C9H16NO8PR2 + S-adenosyl-L-methionine_C15H22N6O5S → S-adenosyl-L-homocysteine_C14H20N6O5S + phosphatidylcholines_C10H19NO8PR2  (cytosol)
   Genes: Pc16g02100

23. phospholipase A2/lecithinase a/phosphatidase/phosphatidolipase/phospholipase A, EC 3.1.1.4
   phosphatidylcholines_C10H19NO8PR2 → free fatty acids + lysophosphatidylcholine_C10H22NO7P  (cytosol)
   Genes: Pc20g14260

24. lysophospholipase/phospholipase B, EC 3.1.1.5
   lysophosphatidylcholine_C10H22NO7P → glycerophosphocholine_C8H21NO6P + free fatty acids  (cytosol)
   Genes: Pc18g02900

25. sn-glycero-3-phosphocholine glycerophosphohydrolase, EC 3.1.4.46
   H2O_H2O + glycerophosphocholine_C8H21NO6P → glycerol monophosphate_C3H9O6P + choline_C5H14NO  (cytosol)
   Genes: Pc21g06470

26. lysophospholipase/phospholipase B, EC 3.1.1.5
   phosphatidylcholines_C10H19NO8PR2 → glycerophosphocholine_C8H21NO6P + 2 free fatty acids  (cytosol)
   Genes: Pc18g02900

Genes: Pc21g04560, Pc20g14260, Pc21g17630, Pc20g09020, Pc13g04040, Pc16g01790, Pc22g23000, Pc22g25010, Pc20g06370, Pc22g22110, Pc14g00170, Pc13g04700, Pc15g01880, Pc12g15500, Pc22g05150, Pc18g02900, Pc21g06470, Pc22g05820, Pc16g02100, Pc21g02080, Pc22g03810, Pc16g14710, Pc13g15440, Pc21g13070, Pc06g00270, Pc22g11670, Pc18g03500